Pathway figure: Brassinosteroid, IAA, giberellins, and light points of cross-talk
Paper: Interplay between phytohormone signalling pathways in plant defence – other than salicylic acid and jasmonic acid. Eleanor Gilroy, et al. Essays Biochem. 2022 Sep;66(5):657-671. PMC9528083, F2
Candidate Homo sapiens genes, from OCR of the figure and alias matching: BAK1, BIN2, CCR1

Caption: The SCFTIR1/AFB-dependant auxin response pathway is shaded in pink. The TIR1/AFB auxin co-receptors belong to a family of F-box proteins and mediate responses after perceiving auxin. Binding IAA triggers recruitment of the SCFTIR1 E3 ubiquitin protein ligase complex to the Auxin/Indole-3-Acetic acid (Aux/IAA) repressor proteins causing their degradation. This allows Auxin response factor (ARF) transcription factors to dimerize at the promoters of auxin-inducible genes thus activating gene expression []. ARFs can interact with transcription factors from other pathways such as PIF4 (PHYTOCHROME INTERACTING FACTOR 4) and BZR1. Auxin modulates the brassinosteroid pathway via BRI1 which has an auxin-response element targeted by ARFs []. Auxins increase expression of brassinosteroid receptor, BRI1, and brassinosteroid -responsive genes due to the presence of auxin-response elements targeted by ARFs in their promoters []. The RXLR effector PSE1from Phytophthora parasitica reduces auxin accumulation by altering distribution of the PIN4 and PIN7 auxin efflux carriers making the plant more susceptible []. The Brassinosteroid pathway is shaded green and the described brassinosteroid pathway components are same as in . Brassinosteroid responses can promote gibberellin biosynthesis to increase DELLA degradation []. PIN-LIKES (PILS) protein family of auxin transport facilitators can control the intracellular auxin accumulation at the ER regulating auxin homeostasis []. Brassinosteroid signalling restricts PILS transcription and protein levels and, thereby, increases nuclear abundance and signalling of auxin []. BIN2 is crucial to potentiate auxin signalling by phosphorylating ARF7 and ARF19 []. However, de-phosphorylation of BIN2 during immune responses reduces auxins signalling. The Gibberellin pathway is shaded in blue. Gibberellins (GA) activates receptor GID1 (GIBBERELLIN INSENSITIVE DWARF1) which induces interaction with DELLA proteins []. The GA-GID1-DELLA complex interacts with SCFSLY1/GID2, a E3 ubiquitin ligase, and is targeted for proteasomal degradation [,] resulting in a lower abundance of DELLAs. DELLAs are negative regulators of many transcription factors that can heterodimerise to induce integrated responses e.g. from light, brassinosteroid and auxin response pathways [,]. The Xanthomonas campestris effector protein, XopDXcc8004, targets and delays the degradation of a GA repressor DELLA protein to trigger plant disease []. When leaves are shaded from light, then a low Red:FarRed causes accumulation of the inactive form of the red light receptor Phytochrome B (PhyB) which suppresses the activity of PIFs []. UV-B and Cold stress activate the positive bZIP transcriptional regulator, HY5 (ELONGATED HYPOCOTYL 5). HY5 promotes the accumulation of DELLA proteins under UV-B radiation [] while cold stress, can activate or suppress DELLAs, which control a multitude of other responses relevant in plant immunity [] as described in . The Arabidopsis downy mildew effector HaRxLL470 suppresses plant immunity by decreasing the DNA‐binding activity of HY5 []. The HOMOLOG OF BEE2 INTERACTING WITH IBH1 (HBI1), functions with other transcription factorsto mediate positive and negative transcriptional changes of many growth and defence responses [,]. The authors acknowledge that they couldn’t include all known and emerging interaction events in this figure. Created with BioRender.com.
